SNTG2
Organism: Homo sapiens
Identifier: Q9NY99
Protein name: Gamma-2-syntrophin

Regulation collected from pathway and interaction resources:
AR (Androgen receptor) regulates transcription of SNTG2 [HTRIdb; PMID 20610535]
Binding partners, no direction known: DMD [HINT, HPRD; PMID 10747910, 33961781]; DTNA [HINT, HPRD; PMID 10747910, 33961781]; DTNB [HINT, HPRD, HuRI; PMID 10747910, 33961781]

Intercellular roles and location: intracellular, plasma membrane